A drug

Properties:
Formula: C21H20N4O3
Exact mass: 376.1535
Mol weight: 376.41

Efficacy:
Platelet aggregation inhibitor, Thromboxane A2 (TXA2) receptor antagonist

Targets:
TBXA2R
TBXAS1 (CYP5A1)

Pathways of the targets:
Platelet activation (hsa04611)

Class:
Blood modifier agent
DG01950  Antithrombotic agent
DG01712  Antiplatelet agent
Anti-allergic agent
DG01517  Thromboxane A2 receptor antagonist

This drug is Picotamide (BAN).
KEGG drug D07140
Also called: Plactidil (TN)

Classification:
Anatomical Therapeutic Chemical (ATC) classification > B BLOOD AND BLOOD FORMING ORGANS > B01 ANTITHROMBOTIC AGENTS > B01A ANTITHROMBOTIC AGENTS > B01AC Platelet aggregation inhibitors excl. heparin > B01AC03 Picotamide
Drug groups > Blood modifier agent > DG01950  Antithrombotic agent > DG01712  Antiplatelet agent
Drug groups > Anti-allergic agent > DG01517  Thromboxane A2 receptor antagonist
Target-based classification of drugs > G Protein-coupled receptors > Rhodopsin family > Thromboxane > TBXA2R
Target-based classification of drugs > Enzymes > Isomerases (EC5) > Thromboxane-A synthase > TBXAS1 (CYP5A1)

Comment:
ATC code: B01AC03

Cross-references:
CAS: 32828-81-2
PubChem: 51091479
LigandBox: D07140
J-GLOBAL: J209.443F
